MNXR120504: reaction in the MetaNetX namespace

Reaction: S-adenosyl-L-homocysteine + H(+) + rubrofusarin = S-adenosyl-L-methionine + norrubrofusarin
Mass and charge balanced.
Compounds:
- S-adenosyl-L-homocysteine (MNXM1102167; chebi:57856), C14H20N6O5S, charge 0, SMILES NC1=NC=NC2=C1N=CN2[C@@H]1O[C@H](CSCC[C@H]([NH3+])C(=O)[O-])[C@@H](O)[C@H]1O
- H(+) (MNXM1; mnx:PROTON), H, charge 1, SMILES [H+]
- rubrofusarin (MNXM81170; chebi:145894), C15H11O5, charge -1, SMILES COC1=CC2=CC3=C(C(=O)C=C(C)O3)C([O-])=C2C(O)=C1
- S-adenosyl-L-methionine (MNXM1363767; chebi:59789), C15H23N6O5S, charge 1, SMILES C[S+](CC[C@H]([NH3+])C(=O)[O-])C[C@H]1O[C@@H](N2C=NC3=C2N=CN=C3N)[C@H](O)[C@@H]1O
- norrubrofusarin (MNXM64955; chebi:145839), C14H9O5, charge -1, SMILES CC1=CC(=O)C2=C(C=C3C=C(O)C=C(O)C3=C2[O-])O1
EC numbers: 2.1.1

The same reaction in each source database:
- MetaCyc RXN-16923: S-adenosyl-L-methionine + nor-rubrofusarin => rubrofusarin + S-adenosyl-L-homocysteine + H+
- Rhea 62684: norrubrofusarin + S-adenosyl-L-methionine = rubrofusarin + S-adenosyl-L-homocysteine + H(+)
- ModelSEED rxn44158: S-Adenosyl-L-methionine + Norrubrofusarin = S-Adenosyl-homocysteine + H+ + Rubrofusarin
